Reaction: 4-Hydroxybenzoate + n Polyisopentenylpyrophosphate <-> n Diphosphate + 4-Hydroxy-3-polyprenylbenzoate (SABIO-RK)